Lysine 63-linked ubiquitination of tau oligomers contributes to the pathogenesis of Alzheimer’s disease
Lysine 63-linked ubiquitination of tau oligomers contributes to the pathogenesis of Alzheimer’s disease. Nicha Puangmalai, et al. J Biol Chem. 2022 Apr;298(4):101766. PMC8942844, F7

The role of ubiquitination in tau oligomer pathogenesis in AD. In physiological condition, tau protein, an axonal microtubule-associated protein, accumulates both intracellularly and extracellularly. Ubiquitin signaling regulates the fate of tau protein by linking lysine (K) 48-, K11- or K63-linked ubiquitin chains for degradation through the ubiquitin-proteasome system (UPS) or the autophagy-lysosomal pathway (ALP). In Alzheimer’s disease (AD) pathology and other tauopathies, abnormal accumulation of misfolded tau aggregates is observed. Tau protein undergoes several posttranslational modifications (PTMs), including K48-, K11-, and K6-linked ubiquitination, and hyperphosphorylation, etc., initiating the formation of degradation-resistant paired helical filaments (PHFs), a key pathological hallmark of AD. We propose that K63-linked ubiquitin, but not K48-linked, selectively binds to soluble tau oligomers to enhance its secretion and spread the pathology as well as attenuate the UPS and ALP pathways. On the other hand, K48-, K11-linked ubiquitin bind to insoluble tau aggregates and subsequently translocate to UPS for degradation.

Automatic matches of the figure's words to Mus musculus gene names (unchecked): alp, Ad, Ptms
